ModelSEED biochemistry: reactions without an EC number (Primary Database) (part 58 of 108)

21104 reactions.

1,2-(9Z-octadecenoyl)-sn-glycero-3-phosphocholine + 1-O-hexadecyl-2-acetyl-sn-glycerol <=> 1-O-hexadecyl-2-acetyl-3-(9Z)-octadecenoyl-sn-glycerol + (9Z-octadecenoyl)-sn-glycero-3-phosphocholine
  38707, rxn50859; Rhea 38707, 38708, 38709, 38710; not balanced as written (MI:C:-18/H:-34/O:-1/R:2)
Chimyl alcohol + 1,2-(9Z-octadecenoyl)-sn-glycero-3-phosphocholine <=> 1-O-hexadecyl-3-(9Z)-octadecenoylglycerol + (9Z-octadecenoyl)-sn-glycero-3-phosphocholine
  38711, rxn50860; Rhea 38711, 38712, 38713, 38714; not balanced as written (MI:C:-18/H:-34/O:-1/R:2)
1,2-(9Z-octadecenoyl)-sn-glycero-3-phosphocholine + 1-O-hexadecyl-2-O-methyl-sn-glycerol <=> 1-O-hexadecyl-2-O-methyl-3-(9Z)-octadecenoyl-sn-glycerol + (9Z-octadecenoyl)-sn-glycero-3-phosphocholine
  38723, rxn50861; Rhea 38723, 38724, 38725, 38726; not balanced as written (MI:C:-18/H:-34/O:-1/R:2)
1,2-(9Z-octadecenoyl)-sn-glycero-3-phosphocholine + 1-hexadecanoyl-sn-glycerol <=> 1-hexadecanoyl-3-(9Z)-octadecenoyl-sn-glycerol + (9Z-octadecenoyl)-sn-glycero-3-phosphocholine
  38727, rxn50862; Rhea 38727, 38728, 38729, 38730; not balanced as written (MI:C:-18/H:-34/O:-1/R:2)
1,2-(9Z-octadecenoyl)-sn-glycero-3-phosphocholine + 3-hexadecanoyl-sn-glycerol <=> 1-(9Z)-octadecenoyl-3-hexadecanoyl-sn-glycerol + (9Z-octadecenoyl)-sn-glycero-3-phosphocholine
  38731, rxn50863; Rhea 38731, 38732, 38733, 38734; not balanced as written (MI:C:-18/H:-34/O:-1/R:2)
1,2-(9Z-octadecenoyl)-sn-glycero-3-phosphocholine + 2-palmitoylglycerol <=> 1-(9Z)-octadecenoyl-2-hexadecanoylglycerol + (9Z-octadecenoyl)-sn-glycero-3-phosphocholine
  38735, rxn50864; Rhea 38735, 38736, 38737, 38738; not balanced as written (MI:C:-18/H:-34/O:-1/R:2)
1-Oleylglycerol + 1,2-(9Z-octadecenoyl)-sn-glycero-3-phosphocholine <=> 1,3-di-(9Z-octadecenoyl)-glycerol + (9Z-octadecenoyl)-sn-glycero-3-phosphocholine
  38739, rxn50865; Rhea 38739, 38740, 38741, 38742; not balanced as written (MI:C:-18/H:-34/O:-1/R:2)
1,2-(9Z-octadecenoyl)-sn-glycero-3-phosphocholine + 3-(9Z-octadecenoyl)-sn-glycerol <=> 1,3-di-(9Z-octadecenoyl)-glycerol + (9Z-octadecenoyl)-sn-glycero-3-phosphocholine
  38743, rxn50866; Rhea 38743, 38744, 38745, 38746; not balanced as written (MI:C:-18/H:-34/O:-1/R:2)
1,2-(9Z-octadecenoyl)-sn-glycero-3-phosphocholine + Oleoylethanolamide <=> 2-[(9Z)-octadecenoylamino]ethyl (9Z)-octadecenoate + (9Z-octadecenoyl)-sn-glycero-3-phosphocholine
  38747, rxn50867; Rhea 38747, 38748, 38749, 38750; not balanced as written (MI:C:-18/H:-34/O:-1/R:2)
Anandamide + 1,2-(9Z-octadecenoyl)-sn-glycero-3-phosphocholine <=> 2-[(5Z,8Z,11Z,14Z)-eicosatetraenoylamino]ethyl (9Z)-octadecenoate + (9Z-octadecenoyl)-sn-glycero-3-phosphocholine
  38751, rxn50868; Rhea 38751, 38752, 38753, 38754; not balanced as written (MI:C:-18/H:-34/O:-1/R:2)
1-Hexadecanoyl-2-(9Z-octadecenoyl)-sn-glycero-3-phosphocholine + N-(acetyl)-sphing-4-enine <=> 1-Palmitoylglycerophosphocholine + 1-(9Z-octadecenoyl)-N-(acetyl)-sphing-4-enine
  38755, rxn50869; dG'0 0.3 +/- 0.2 kcal/mol (eQuilibrator); Rhea 38755, 38756, 38757, 38758
1-Hexadecanoyl-2-(9Z-octadecenoyl)-sn-glycero-3-phosphocholine + N-(acetyl)-sphing-4-enine <=> 2-(9Z-octadecenoyl)-sn-glycero-3-phosphocholine + 1-hexadecanoyl-N-(acetyl)-sphing-4-enine
  38759, rxn50870; dG'0 1.3 +/- 0.2 kcal/mol (eQuilibrator); Rhea 38759, 38760, 38761, 38762
N-(acetyl)-sphing-4-enine + 1-(9Z-octadecenoyl)-2-hexadecanoyl-sn-glycero-3-phosphocholine <=> 1-Oleoylglycerophosphocholine + 1-hexadecanoyl-N-(acetyl)-sphing-4-enine
  38763, rxn50871; dG'0 0.3 +/- 0.2 kcal/mol (eQuilibrator); Rhea 38763, 38764, 38765, 38766
N-(acetyl)-sphing-4-enine + 1-(9Z-octadecenoyl)-2-hexadecanoyl-sn-glycero-3-phosphocholine <=> 1-(9Z-octadecenoyl)-N-(acetyl)-sphing-4-enine + 2-hexadecanoyl-sn-glycero-3-phosphocholine
  38767, rxn50872; dG'0 1.3 +/- 0.2 kcal/mol (eQuilibrator); Rhea 38767, 38768, 38769, 38770
N-(acetyl)-sphing-4-enine + 1-hexadecanoyl-2-(5Z,8Z,11Z,14Z-eicosatetraenoyl)-sn-glycero-3-phosphocholine <=> 1-Palmitoylglycerophosphocholine + 1-(5Z,8Z,11Z,14Z)-eicosatetraenoyl-N-(acetyl)-sphing-4-enine
  38771, rxn50873; dG'0 0.3 +/- 0.2 kcal/mol (eQuilibrator); Rhea 38771, 38772, 38773, 38774
N-(acetyl)-sphing-4-enine + 1-hexadecanoyl-2-(5Z,8Z,11Z,14Z-eicosatetraenoyl)-sn-glycero-3-phosphocholine <=> 1-hexadecanoyl-N-(acetyl)-sphing-4-enine + 2-(5Z,8Z,11Z,14Z)-eicosatetraenoyl-sn-glycero-3-phosphocholine
  38775, rxn50874; dG'0 1.3 +/- 0.2 kcal/mol (eQuilibrator); Rhea 38775, 38776, 38777, 38778
H2O + 1-Hexadecanoyl-2-(9Z-octadecenoyl)-sn-glycero-3-phosphocholine => H+ + Oleate + 1-Palmitoylglycerophosphocholine
  38779, rxn50875; dG'0 -6.7 +/- 0.6 kcal/mol (eQuilibrator); Rhea 38779, 38780, 38781, 38782
H2O + 1-Hexadecanoyl-2-(9Z-octadecenoyl)-sn-glycero-3-phosphocholine => H+ + Palmitate + 2-(9Z-octadecenoyl)-sn-glycero-3-phosphocholine
  38783, rxn50876; Rhea 38783, 38784, 38785, 38786
H2O + 1-(9Z-octadecenoyl)-2-hexadecanoyl-sn-glycero-3-phosphocholine => H+ + Oleate + 2-hexadecanoyl-sn-glycero-3-phosphocholine
  38787, rxn50877; dG'0 -5.7 +/- 0.6 kcal/mol (eQuilibrator); Rhea 38787, 38788, 38789, 38790
N-(acetyl)-sphing-4-enine + 1-(9Z)-octadecenoyl-2-octadecanoyl-sn-glycero-3-phosphocholine <=> 1-(9Z-octadecenoyl)-N-(acetyl)-sphing-4-enine + 2-octadecanoyl-sn-glycero-3-phosphocholine
  38791, rxn50878; dG'0 1.3 +/- 0.2 kcal/mol (eQuilibrator); Rhea 38791, 38792, 38793, 38794
1-18:0-2-18:1-phosphatidylcholine + N-(acetyl)-sphing-4-enine <=> 1-18:0-lysoPC + 1-(9Z-octadecenoyl)-N-(acetyl)-sphing-4-enine
  38795, rxn50879; dG'0 0.3 +/- 0.2 kcal/mol (eQuilibrator); Rhea 38795, 38796, 38797, 38798
1-18:0-2-18:1-phosphatidylcholine + N-(acetyl)-sphing-4-enine <=> 2-(9Z-octadecenoyl)-sn-glycero-3-phosphocholine + 1-octadecanoyl-N-(acetyl)-sphing-4-enine
  38799, rxn50880; dG'0 1.3 +/- 0.2 kcal/mol (eQuilibrator); Rhea 38799, 38800, 38801, 38802
N-(acetyl)-sphing-4-enine + 1-(9Z)-octadecenoyl-2-octadecanoyl-sn-glycero-3-phosphocholine <=> 1-Oleoylglycerophosphocholine + 1-octadecanoyl-N-(acetyl)-sphing-4-enine
  38803, rxn50881; dG'0 0.3 +/- 0.2 kcal/mol (eQuilibrator); Rhea 38803, 38804, 38805, 38806
1-16:0-2-18:2-phosphatidylcholine + N-(acetyl)-sphing-4-enine <=> 1-Palmitoylglycerophosphocholine + 1-(9Z,12Z-octadecadienoyl)-N-acetylsphing-4-enine
  38807, rxn50882; dG'0 0.3 +/- 0.2 kcal/mol (eQuilibrator); Rhea 38807, 38808, 38809, 38810
1-16:0-2-18:2-phosphatidylcholine + N-(acetyl)-sphing-4-enine <=> 1-hexadecanoyl-N-(acetyl)-sphing-4-enine + 2-(9Z,12Z-octadecadienoyl)-sn-glycero-3-phosphocholine
  38811, rxn50883; dG'0 1.3 +/- 0.2 kcal/mol (eQuilibrator); Rhea 38811, 38812, 38813, 38814
N-(acetyl)-sphing-4-enine + 1-hexadecanoyl-2-(4Z,7Z,10Z,13Z,16Z,19Z-docosahexaenoyl)-sn-glycero-3-phosphocholine <=> 1-hexadecanoyl-N-(acetyl)-sphing-4-enine + 2-(4Z,7Z,10Z,13Z,16Z,19Z-docosahexaenoyl)-sn-glycero-3-phosphocholine
  38815, rxn50884; dG'0 1.3 +/- 0.2 kcal/mol (eQuilibrator); Rhea 38815, 38816, 38817, 38818
N-(acetyl)-sphing-4-enine + 1-hexadecanoyl-2-(4Z,7Z,10Z,13Z,16Z,19Z-docosahexaenoyl)-sn-glycero-3-phosphocholine <=> 1-Palmitoylglycerophosphocholine + 1-(4Z,7Z,10Z,13Z,16Z,19Z-docosahexaenoyl)-N-(acetyl)-sphing-4-enine
  38819, rxn50885; dG'0 0.3 +/- 0.2 kcal/mol (eQuilibrator); Rhea 38819, 38820, 38821, 38822
1-Hexadecanoyl-2-(9Z-octadecenoyl)-sn-glycero-3-phosphoethanolamine + N-(acetyl)-sphing-4-enine <=> 1-16:0-lysoPE + 1-(9Z-octadecenoyl)-N-(acetyl)-sphing-4-enine
  38823, rxn50886; dG'0 0.3 +/- 0.2 kcal/mol (eQuilibrator); Rhea 38823, 38824, 38825, 38826
1-Hexadecanoyl-2-(9Z-octadecenoyl)-sn-glycero-3-phosphoethanolamine + N-(acetyl)-sphing-4-enine <=> 1-hexadecanoyl-N-(acetyl)-sphing-4-enine + 2-(9Z-octadecenoyl)-sn-glycero-3-phosphoethanolamine
  38827, rxn50887; dG'0 1.3 +/- 0.2 kcal/mol (eQuilibrator); Rhea 38827, 38828, 38829, 38830
1-16:0-2-18:2-phosphatidylethanolamine + N-(acetyl)-sphing-4-enine <=> 1-hexadecanoyl-N-(acetyl)-sphing-4-enine + 2-(9Z,12Z)-octadecadienoyl-sn-glycero-3-phosphoethanolamine
  38831, rxn50888; dG'0 1.3 +/- 0.2 kcal/mol (eQuilibrator); Rhea 38831, 38832, 38833, 38834
1-16:0-2-18:2-phosphatidylethanolamine + N-(acetyl)-sphing-4-enine <=> 1-16:0-lysoPE + 1-(9Z,12Z-octadecadienoyl)-N-acetylsphing-4-enine
  38835, rxn50889; dG'0 0.3 +/- 0.2 kcal/mol (eQuilibrator); Rhea 38835, 38836, 38837, 38838
N-(acetyl)-sphing-4-enine + 1-hexadecanoyl-2-(5Z,8Z,11Z,14Z-eicosatetraenoyl)-sn-glycero-3-phosphoethanolamine <=> 1-16:0-lysoPE + 1-(5Z,8Z,11Z,14Z)-eicosatetraenoyl-N-(acetyl)-sphing-4-enine
  38839, rxn50890; dG'0 0.3 +/- 0.2 kcal/mol (eQuilibrator); Rhea 38839, 38840, 38841, 38842
N-(acetyl)-sphing-4-enine + 1-hexadecanoyl-2-(5Z,8Z,11Z,14Z-eicosatetraenoyl)-sn-glycero-3-phosphoethanolamine <=> 1-hexadecanoyl-N-(acetyl)-sphing-4-enine + 2-(5Z,8Z,11Z,14Z)-eicosatetraenoyl-sn-glycero-3-phosphoethanolamine
  38843, rxn50891; dG'0 1.3 +/- 0.2 kcal/mol (eQuilibrator); Rhea 38843, 38844, 38845, 38846
H2O + 1-(9Z-octadecenoyl)-2-hexadecanoyl-sn-glycero-3-phosphocholine => H+ + Palmitate + 1-Oleoylglycerophosphocholine
  38847, rxn50892; Rhea 38847, 38848, 38849, 38850
tetracenomycin F2 => H2O + Tetracenomycin F1
  38851, rxn50893; Rhea 38851, 38852, 38853, 38854
O2 + 2 H+ + Haloacetate + 2 Fe(II)-[cytochrome b5] <=> H2O + (R)-2-Hydroxyacid + 2 Fe(III)-[cytochrome b5]
  38855, rxn50894; Rhea 38855, 38856, 38857, 38858; not balanced as written (CPDFORMERROR)
uridine(516) in 16S rRNA <=> pseudouridine(516) in 16S rRNA
  38867, rxn50895; Rhea 38867, 38868, 38869, 38870; not balanced as written (CPDFORMERROR)
uridine(2457) in 23S rRNA <=> pseudouridine(2457) in 23S rRNA
  38871, rxn50896; Rhea 38871, 38872, 38873, 38874; not balanced as written (CPDFORMERROR)
uridine(2604) in 23S rRNA <=> pseudouridine(2604) in 23S rRNA
  38875, rxn50897; Rhea 38875, 38876, 38877, 38878; not balanced as written (CPDFORMERROR)
H2O + N-hexanoyl-sphinganine <=> Sphinganine + Hexanoate
  38887, rxn50899; dG'0 -0.3 +/- 0.4 kcal/mol (eQuilibrator); Rhea 38887, 38888, 38889, 38890
H2O + sphing-4-enine-16-ceramide <=> Palmitate + Sphingoid
  38891, rxn50900; Rhea 38891, 38892, 38893, 38894
H2O + 1-Oleoylglycerophosphocholine => H+ + Choline + 1-Acyl-sn-glycerol 3-phosphate
  38915, rxn50903; Rhea 38915, 38916, 38917, 38918
H2O + Sphingosyl-phosphocholine => H+ + Choline + Sphingosine 1-phosphate
  38919, rxn50904; Rhea 38919, 38920, 38921, 38922
H2O + 1-(9Z-octadecenoyl)-sn-glycero-3-phosphoethanolamine => H+ + Aminoethanol + 1-Acyl-sn-glycerol 3-phosphate
  38927, rxn50906; Rhea 38927, 38928, 38929, 38930
H2O + 1-(9Z-octadecenoyl)-sn-glycero-3-phospho-L-serine => L-Serine + H+ + 1-Acyl-sn-glycerol 3-phosphate
  38931, rxn50907; Rhea 38931, 38932, 38933, 38934
H+ + Cyclohexane-1-carboxyl-CoA + oxidized [electron-transfer flavoprotein] <=> Cyclohex-1-ene-1-carboxyl-CoA + Reduced electron-transferring flavoprotein
  38935, rxn50908; Rhea 38935, 38936, 38937, 38938; not balanced as written (CPDFORMERROR)
O2 + ddca + reduced [NADPH--hemoprotein reductase] <=> H2O + H+ + 12-Hydroxydodecanoic acid + oxidized [NADPH--hemoprotein reductase]
  38947, rxn50910; Rhea 38947, 38948, 38949, 38950; not balanced as written (CPDFORMERROR)
O2 + a 2,3-saturated acyl-CoA <=> H2O2 + a (2E)-enoyl-CoA
  38959, rxn50913; Rhea 38959, 38960, 38961, 38962
H2O + 1-Palmitoylglycerophosphocholine => H+ + Choline + 1-Palmitoylglycerol 3-phosphate
  38975, rxn50916; Rhea 38975, 38976, 38977, 38978
H2O + 1-18:0-lysoPC => H+ + Choline + 1-octadecanoyl-sn-glycerol 3-phosphate
  38979, rxn50917; Rhea 38979, 38980, 38981, 38982
H2O + 1-14:0-2-lysophosphatidylcholine => H+ + Choline + 1-tetradecanoyl-sn-glycerol 3-phosphate
  38983, rxn50918; Rhea 38983, 38984, 38985, 38986
O2 + Nonanoyl-CoA => H2O2 + 2-trans-nonenoyl-CoA
  38987, rxn50919; Rhea 38987, 38988, 38989, 38990
H2O + 1-dodecanoyl-sn-glycero-3-phosphocholine => H+ + Choline + 1-dodecanoyl-sn-glycerol 3-phosphate
  38991, rxn50920; Rhea 38991, 38992, 38993, 38994
H2O + a 1-acyl-sn-glycero-3-phosphocholine <=> H+ + Choline + 1-Acyl-sn-glycerol 3-phosphate
  38995, rxn50921; Rhea 38995, 38996, 38997, 38998; not balanced as written (MI:C:17/H:33/R:-1)
H2O + a 1-acyl-sn-glycero-3-phospho-L-serine <=> L-Serine + H+ + 1-Acyl-sn-glycerol 3-phosphate
  38999, rxn50922; Rhea 38999, 39000, 39001, 39002; not balanced as written (MI:C:17/H:33/R:-1)
H2O + a 1-acyl-sn-glycero-3-phosphoethanolamine <=> H+ + Aminoethanol + 1-Acyl-sn-glycerol 3-phosphate
  39003, rxn50923; Rhea 39003, 39004, 39005, 39006; not balanced as written (MI:C:17/H:33/R:-1)
H2O + NAD + 22-Oxo-docosanoate => NADH + 2 H+ + Docosanedioate
  39015, rxn50926; dG'0 -8.9 +/- 0.4 kcal/mol (eQuilibrator); Rhea 39015, 39016, 39017, 39018
H2O + 1-Phosphatidyl-1D-myo-inositol 3,5-bisphosphate <=> Phosphate + 1-Phosphatidyl-1D-myo-inositol 5-phosphate
  39019, rxn50927; Rhea 39019, 39020, 39021, 39022
O2 + an omega-methyl fatty acid + reduced [NADPH--hemoprotein reductase] <=> H2O + H+ + OMEGA-HYDROXY-FATTY-ACID + oxidized [NADPH--hemoprotein reductase]
  39023, rxn50928; Rhea 39023, 39024, 39025, 39026; not balanced as written (CPDFORMERROR)
NAD + OMEGA-HYDROXY-FATTY-ACID <=> NADH + H+ + OMEGA-ALDEHYDE-FATTY-ACID
  39035, rxn50929; Rhea 39035, 39036, 39037, 39038
O2 + 22-Oxo-docosanoate + reduced [NADPH--hemoprotein reductase] <=> H2O + 2 H+ + Docosanedioate + oxidized [NADPH--hemoprotein reductase]
  39043, rxn50930; Rhea 39043, 39044, 39045, 39046; not balanced as written (CPDFORMERROR)
O2 + 26-oxohexacosanoate + reduced [NADPH--hemoprotein reductase] <=> H2O + 2 H+ + hexacosanedioate + oxidized [NADPH--hemoprotein reductase]
  39047, rxn50931; Rhea 39047, 39048, 39049, 39050; not balanced as written (CPDFORMERROR)
O2 + 22-Hydroxydocosanoate + reduced [NADPH--hemoprotein reductase] <=> 2 H2O + H+ + 22-Oxo-docosanoate + oxidized [NADPH--hemoprotein reductase]
  39055, rxn50933; Rhea 39055, 39056, 39057, 39058; not balanced as written (CPDFORMERROR)
O2 + 26-hydroxyhexacosanoate + reduced [NADPH--hemoprotein reductase] <=> 2 H2O + H+ + 26-oxohexacosanoate + oxidized [NADPH--hemoprotein reductase]
  39059, rxn50934; Rhea 39059, 39060, 39061, 39062; not balanced as written (CPDFORMERROR)
CoA + 3-oxooctanedioyl-CoA <=> Acetyl-CoA + Adipyl-CoA
  39067, rxn50935; dG'0 -7.5 +/- 0.4 kcal/mol (eQuilibrator); Rhea 39067, 39068, 39069, 39070
O2 + dodecanedioyl-CoA => H2O2 + (2E)-dodecenedioyl-CoA
  39071, rxn50936; Rhea 39071, 39072, 39073, 39074
H2O + (2E)-dodecenedioyl-CoA <=> (3S)-hydroxydodecanedioyl-CoA
  39075, rxn50937; dG'0 -0.6 +/- 0.4 kcal/mol (eQuilibrator); Rhea 39075, 39076, 39077, 39078
NAD + (3S)-hydroxydodecanedioyl-CoA <=> NADH + H+ + 3-oxododecanedioyl-CoA
  39079, rxn50938; dG'0 6.4 +/- 0.3 kcal/mol (eQuilibrator); Rhea 39079, 39080, 39081, 39082
CoA + 3-oxododecanedioyl-CoA <=> Acetyl-CoA + decanedioyl-CoA
  39083, rxn50939; dG'0 -7.4 +/- 0.4 kcal/mol (eQuilibrator); Rhea 39083, 39084, 39085, 39086
O2 + decanedioyl-CoA => H2O2 + (2E)-decenedioyl-CoA
  39087, rxn50940; Rhea 39087, 39088, 39089, 39090
H2O + (2E)-decenedioyl-CoA <=> (3S)-hydroxydecanedioyl-CoA
  39091, rxn50941; dG'0 -0.6 +/- 0.4 kcal/mol (eQuilibrator); Rhea 39091, 39092, 39093, 39094
NAD + (3S)-hydroxydecanedioyl-CoA <=> NADH + H+ + 3-oxodecanedioyl-CoA
  39095, rxn50942; dG'0 6.4 +/- 0.3 kcal/mol (eQuilibrator); Rhea 39095, 39096, 39097, 39098
CoA + 3-oxodecanedioyl-CoA <=> Acetyl-CoA + octanedioyl-CoA
  39099, rxn50943; dG'0 -7.4 +/- 0.4 kcal/mol (eQuilibrator); Rhea 39099, 39100, 39101, 39102
(5S)-hydroperoxy-(18S)-hydroxy-(6E,8Z,11Z,14Z,16E)-eicosapentaenoate => H2O + (5S,6S)-epoxy-(18S)-hydroxy-(7E,9E,11Z,14Z,16E)-eicosapentaenoate
  39107, rxn50945; Rhea 39107, 39108, 39109, 39110
(3R)-3-hydroxyhexadecanoyl-CoA <=> H2O + (2E)-Hexadecenoyl-CoA
  39159, rxn50946; dG'0 0.6 +/- 0.4 kcal/mol (eQuilibrator); Rhea 39159, 39160, 39161, 39162
NADPH + H+ + 3-Oxopalmitoyl-CoA <=> NADP + (3R)-3-hydroxyhexadecanoyl-CoA
  39163, rxn50947; dG'0 -6.3 +/- 0.3 kcal/mol (eQuilibrator); Rhea 39163, 39164, 39165, 39166
NADPH + H+ + 3-oxooctacosanyol-CoA <=> NADP + (3R)-hydroxyoctacosanoyl-CoA
  39219, rxn50948; dG'0 -6.3 +/- 0.3 kcal/mol (eQuilibrator); MetaCyc RXN-20333; Rhea 39219, 39220, 39221, 39222
(3R)-hydroxyoctacosanoyl-CoA <=> H2O + (2E)-octacosenoyl-CoA
  39223, rxn50949; dG'0 0.6 +/- 0.4 kcal/mol (eQuilibrator); MetaCyc RXN-20334; Rhea 39223, 39224, 39225, 39226
NADPH + H+ + (2E)-octacosenoyl-CoA => NADP + octacosanoyl-CoA
  39227, rxn50950; dG'0 -15.5 +/- 0.4 kcal/mol (eQuilibrator); MetaCyc RXN-20335; Rhea 39227, 39228, 39229, 39230
NADPH + H+ + 3-oxo-triacontanoyl-CoA <=> NADP + (3R)-hydroxytriacontanoyl-CoA
  39231, rxn50951; dG'0 -6.3 +/- 0.3 kcal/mol (eQuilibrator); MetaCyc RXN-20337; Rhea 39231, 39232, 39233, 39234
(3R)-hydroxytriacontanoyl-CoA <=> H2O + (2E)-triacontenoyl-CoA
  39235, rxn50952; dG'0 0.6 +/- 0.4 kcal/mol (eQuilibrator); MetaCyc RXN-20338; Rhea 39235, 39236, 39237, 39238
NADPH + H+ + (2E)-triacontenoyl-CoA => NADP + triacontanoyl-CoA
  39239, rxn50953; dG'0 -15.5 +/- 0.4 kcal/mol (eQuilibrator); MetaCyc RXN-20339; Rhea 39239, 39240, 39241, 39242
NADPH + H+ + (13Z)-3-oxodocosenoyl-CoA <=> NADP + (3R)-hydroxy-(13Z)-docosenoyl-CoA
  39255, rxn50954; dG'0 -6.3 +/- 0.3 kcal/mol (eQuilibrator); MetaCyc RXN-20380; Rhea 39255, 39256, 39257, 39258
(3R)-hydroxy-(13Z)-docosenoyl-CoA <=> H2O + (2E,13Z)-docosadienoyl-CoA
  39259, rxn50955; dG'0 0.6 +/- 0.4 kcal/mol (eQuilibrator); MetaCyc RXN-20381; Rhea 39259, 39260, 39261, 39262
NADPH + H+ + (2E,13Z)-docosadienoyl-CoA => NADP + Docosenoyl-CoA
  39263, rxn50956; dG'0 -15.5 +/- 0.4 kcal/mol (eQuilibrator); Rhea 39263, 39264, 39265, 39266
NADPH + H+ + (15Z)-3-oxotetracosenoyl-CoA <=> NADP + (3R)-hydroxy-(15Z)-tetracosenoyl-CoA
  39267, rxn50957; dG'0 -6.3 +/- 0.3 kcal/mol (eQuilibrator); MetaCyc RXN-20376; Rhea 39267, 39268, 39269, 39270
(3R)-hydroxy-(15Z)-tetracosenoyl-CoA <=> H2O + (2E,15Z)-tetracosadienoyl-CoA
  39271, rxn50958; dG'0 0.6 +/- 0.4 kcal/mol (eQuilibrator); MetaCyc RXN-20377; Rhea 39271, 39272, 39273, 39274
NADPH + H+ + (2E,15Z)-tetracosadienoyl-CoA => NADP + Nervonoyl-CoA
  39275, rxn50959; dG'0 -15.5 +/- 0.4 kcal/mol (eQuilibrator); MetaCyc RXN-20378; Rhea 39275, 39276, 39277, 39278
H+ + (CH3)3N + Co(I)-[trimethylamine-specific corrinoid protein] <=> (CH3)2NH + methyl-Co(III)-[trimethylamine-specific corrinoid protein]
  39287, rxn50961; Rhea 39287, 39288, 39289, 39290; not balanced as written (CPDFORMERROR)
H+ + Malonyl-CoA + (9Z,12Z,15Z,18Z)-Tetracosatetraenoyl-CoA <=> CoA + CO2 + 3-oxo-(11Z,14Z,17Z,20Z)-hexacosatetraenoyl-CoA
  39291, rxn50962; MetaCyc RXN-20385; Rhea 39291, 39292, 39293, 39294
O2 + 2 H+ + (7Z,10Z,13Z,16Z,19Z)-Docosapentaenoyl-CoA + Donor-H2 <=> 2 H2O + (4Z,7Z,10Z,13Z,16Z,19Z)-Docosahexaenoyl-CoA + Sulfur-Acceptors
  39295, rxn50963; Rhea 39295, 39296, 39297, 39298; not balanced as written (CI:-2)
NADPH + H+ + dihomo gamma-linolenoyl-2-enoyl-CoA => NADP + 8,11,14-Icosatrienoyl-CoA
  39319, rxn50964; dG'0 -15.5 +/- 0.4 kcal/mol (eQuilibrator); Rhea 39319, 39320, 39321, 39322
NADPH + H+ + 3-oxo-(11Z,14Z,17Z,20Z)-hexacosatetraenoyl-CoA <=> NADP + (3R)-hydroxy-(11Z,14Z,17Z,20Z)-hexacosatetraenoyl-CoA
  39335, rxn50965; dG'0 -6.3 +/- 0.3 kcal/mol (eQuilibrator); Rhea 39335, 39336, 39337, 39338
(3R)-hydroxy-(11Z,14Z,17Z,20Z)-hexacosatetraenoyl-CoA <=> H2O + (2E,11Z,14Z,17Z,20Z)-hexacosapentaenoyl-CoA
  39351, rxn50966; dG'0 0.6 +/- 0.4 kcal/mol (eQuilibrator); Rhea 39351, 39352, 39353, 39354
NADPH + H+ + (2E,11Z,14Z,17Z,20Z)-hexacosapentaenoyl-CoA => NADP + (11Z,14Z,17Z,20Z)-hexacosatetraenoyl-CoA
  39355, rxn50967; dG'0 -15.5 +/- 0.4 kcal/mol (eQuilibrator); Rhea 39355, 39356, 39357, 39358
NADPH + H+ + (13Z,16Z,19Z,22Z)-3-oxooctacosatetraenoyl-CoA <=> NADP + (3R)-hydroxy-(13Z,16Z,19Z,22Z)-octacosatetraenoyl-CoA
  39359, rxn50968; dG'0 -6.4 +/- 0.3 kcal/mol (eQuilibrator); Rhea 39359, 39360, 39361, 39362
(3R)-hydroxy-(13Z,16Z,19Z,22Z)-octacosatetraenoyl-CoA <=> H2O + (2E,13Z,16Z,19Z,22Z)-octacosapentaenoyl-CoA
  39363, rxn50969; dG'0 0.6 +/- 0.4 kcal/mol (eQuilibrator); Rhea 39363, 39364, 39365, 39366
NADPH + H+ + (2E,13Z,16Z,19Z,22Z)-octacosapentaenoyl-CoA => NADP + (13Z,16Z,19Z,22Z)-octacosatetraenoyl-CoA
  39367, rxn50970; dG'0 -15.5 +/- 0.4 kcal/mol (eQuilibrator); Rhea 39367, 39368, 39369, 39370
NADPH + H+ + 3-oxo-(15Z,18Z,21Z,24Z)-triacontatetraenoyl-CoA <=> NADP + (3R)-hydroxy-(15Z,18Z,21Z,24Z)-triacontatetraenoyl-CoA
  39371, rxn50971; dG'0 -6.4 +/- 0.3 kcal/mol (eQuilibrator); Rhea 39371, 39372, 39373, 39374
(3R)-hydroxy-(15Z,18Z,21Z,24Z)-triacontatetraenoyl-CoA <=> H2O + (2E,15Z,18Z,21Z,24Z)-triacontapentaenoyl-CoA
  39375, rxn50972; dG'0 0.6 +/- 0.4 kcal/mol (eQuilibrator); Rhea 39375, 39376, 39377, 39378
NADPH + H+ + (2E,15Z,18Z,21Z,24Z)-triacontapentaenoyl-CoA => NADP + (15Z,18Z,21Z,24Z)-triacontatetraenoyl-CoA
  39379, rxn50973; dG'0 -15.5 +/- 0.4 kcal/mol (eQuilibrator); Rhea 39379, 39380, 39381, 39382
NADPH + H+ + 3-oxo-(17Z,20Z,23Z,26Z)-dotriacontatetraenoyl-CoA <=> NADP + (3R)-hydroxy-(17Z,20Z,23Z,26Z)-dotriacontatetraenoyl-CoA
  39383, rxn50974; dG'0 -6.4 +/- 0.3 kcal/mol (eQuilibrator); Rhea 39383, 39384, 39385, 39386
(3R)-hydroxy-(17Z,20Z,23Z,26Z)-dotriacontatetraenoyl-CoA <=> H2O + (2E,17Z,20Z,23Z,26Z)-dotriacontapentaenoyl-CoA
  39387, rxn50975; dG'0 0.6 +/- 0.4 kcal/mol (eQuilibrator); Rhea 39387, 39388, 39389, 39390
NADPH + H+ + (2E,17Z,20Z,23Z,26Z)-dotriacontapentaenoyl-CoA => NADP + (17Z,20Z,23Z,26Z)-dotriacontatetraenoyl-CoA
  39391, rxn50976; dG'0 -15.5 +/- 0.4 kcal/mol (eQuilibrator); Rhea 39391, 39392, 39393, 39394
NADPH + H+ + 3-oxo-(19Z,22Z,25Z,28Z)-tetratriacontatetraenoyl-CoA <=> NADP + (3R)-hydroxy-(19Z,22Z,25Z,28Z)-tetratriacontatetraenoyl-CoA
  39395, rxn50977; dG'0 -6.4 +/- 0.3 kcal/mol (eQuilibrator); Rhea 39395, 39396, 39397, 39398
(3R)-hydroxy-(19Z,22Z,25Z,28Z)-tetratriacontatetraenoyl-CoA <=> H2O + (2E,19Z,22Z,25Z,28Z)-tetratriacontapentaenoyl-CoA
  39399, rxn50978; dG'0 0.6 +/- 0.4 kcal/mol (eQuilibrator); Rhea 39399, 39400, 39401, 39402
NADPH + H+ + (2E,19Z,22Z,25Z,28Z)-tetratriacontapentaenoyl-CoA => NADP + (19Z,22Z,25Z,28Z)-tetratriacontatetraenoyl-CoA
  39403, rxn50979; dG'0 -15.5 +/- 0.4 kcal/mol (eQuilibrator); Rhea 39403, 39404, 39405, 39406
NADPH + H+ + 3-oxo-(21Z,24Z,27Z,30Z)-hexatriacontatetraenoyl-CoA <=> NADP + (3R)-hydroxy-(21Z,24Z,27Z,30Z)-hexatriacontatetraenoyl-CoA
  39407, rxn50980; dG'0 -6.4 +/- 0.3 kcal/mol (eQuilibrator); Rhea 39407, 39408, 39409, 39410
(3R)-hydroxy-(21Z,24Z,27Z,30Z)-hexatriacontatetraenoyl-CoA <=> H2O + (2E,21Z,24Z,27Z,30Z)-hexatriacontapentaenoyl-CoA
  39411, rxn50981; dG'0 0.6 +/- 0.4 kcal/mol (eQuilibrator); Rhea 39411, 39412, 39413, 39414
NADPH + H+ + (2E,21Z,24Z,27Z,30Z)-hexatriacontapentaenoyl-CoA => NADP + (21Z,24Z,27Z,30Z)-hexatriacontatetraenoyl-CoA
  39415, rxn50982; dG'0 -15.5 +/- 0.4 kcal/mol (eQuilibrator); Rhea 39415, 39416, 39417, 39418
NADPH + H+ + 3-oxo-(23Z,26Z,29Z,32Z)-octatriacontatetraenoyl-CoA <=> NADP + (3R)-hydroxy-(23Z,26Z,29Z,32Z)-octatriacontatetraenoyl-CoA
  39419, rxn50983; dG'0 -6.4 +/- 0.3 kcal/mol (eQuilibrator); Rhea 39419, 39420, 39421, 39422
(3R)-hydroxy-(23Z,26Z,29Z,32Z)-octatriacontatetraenoyl-CoA <=> H2O + (2E,23Z,26Z,29Z,32Z)-octatriacontapentaenoyl-CoA
  39423, rxn50984; dG'0 0.6 +/- 0.4 kcal/mol (eQuilibrator); Rhea 39423, 39424, 39425, 39426
NADPH + H+ + (2E,23Z,26Z,29Z,32Z)-octatriacontapentaenoyl-CoA => NADP + (23Z,26Z,29Z,32Z)-octatriacontatetraenoyl-CoA
  39427, rxn50985; dG'0 -15.5 +/- 0.4 kcal/mol (eQuilibrator); Rhea 39427, 39428, 39429, 39430
an acyl-CoA + 1',3'-bis-[1-acyl-sn-glycero-3-phospho]-glycerol <=> CoA + 1'-[1,2-diacyl-sn-glycero-3-phospho],3'-[1-acyl-sn-glycero-3-phospho]-glycerol
  39431, rxn50986; Rhea 39431, 39432, 39433, 39434
NADPH + H+ + (2E,11Z,14Z,17Z)-eicosatetraenoyl-CoA => NADP + (11Z,14Z,17Z)-Icosatrienoyl-CoA
  39443, rxn50987; dG'0 -15.5 +/- 0.4 kcal/mol (eQuilibrator); Rhea 39443, 39444, 39445, 39446
NADPH + H+ + (8Z,11Z,14Z,17Z)-3-oxoicosa-8,11,14,17-tetraenoyl-CoA <=> NADP + (3R,8Z,11Z,14Z,17Z)-3-hydroxyicosa-8,11,14,17-tetraenoyl-CoA
  39447, rxn50988; dG'0 -6.3 +/- 0.3 kcal/mol (eQuilibrator); Rhea 39447, 39448, 39449, 39450
NADPH + H+ + (2E,8Z,11Z,14Z,17Z)-icosa-2,8,11,14,17-pentaenoyl-CoA => NADP + (8Z,11Z,14Z,17Z)-Icosatetraenoyl-CoA
  39455, rxn50989; dG'0 -15.5 +/- 0.4 kcal/mol (eQuilibrator); Rhea 39455, 39456, 39457, 39458
NADPH + H+ + docosapentaenoyl-2-enoyl-CoA => NADP + (7Z,10Z,13Z,16Z,19Z)-Docosapentaenoyl-CoA
  39467, rxn50990; dG'0 -15.5 +/- 0.4 kcal/mol (eQuilibrator); Rhea 39467, 39468, 39469, 39470
NADPH + H+ + 3-oxo-(11Z,14Z,17Z,20Z,23Z)-hexacosapentaenoyl-CoA <=> NADP + (3R)-hydroxy-(11Z,14Z,17Z,20Z,23Z)-hexacosapentaenoyl-CoA
  39483, rxn50991; dG'0 -6.4 +/- 0.3 kcal/mol (eQuilibrator); Rhea 39483, 39484, 39485, 39486
(3R)-hydroxy-(11Z,14Z,17Z,20Z,23Z)-hexacosapentaenoyl-CoA <=> H2O + (2E,11Z,14Z,17Z,20Z,23Z)-hexacosahexaenoyl-CoA
  39487, rxn50992; dG'0 0.6 +/- 0.4 kcal/mol (eQuilibrator); Rhea 39487, 39488, 39489, 39490
NADPH + H+ + (2E,11Z,14Z,17Z,20Z,23Z)-hexacosahexaenoyl-CoA => NADP + (11Z,14Z,17Z,20Z,23Z)-hexacosapentaenoyl-CoA
  39491, rxn50993; dG'0 -15.5 +/- 0.4 kcal/mol (eQuilibrator); Rhea 39491, 39492, 39493, 39494
NADPH + H+ + 3-oxo-(13Z,16Z,19Z,22Z,25Z)-octacosapentaenoyl-CoA <=> NADP + (3R)-hydroxy-(13Z,16Z,19Z,22Z,25Z)-octacosapentaenoyl-CoA
  39495, rxn50994; dG'0 -6.4 +/- 0.3 kcal/mol (eQuilibrator); Rhea 39495, 39496, 39497, 39498
(3R)-hydroxy-(13Z,16Z,19Z,22Z,25Z)-octacosapentaenoyl-CoA <=> H2O + (2E,13Z,16Z,19Z,22Z,25Z)-octacosahexaenoyl-CoA
  39499, rxn50995; dG'0 0.6 +/- 0.4 kcal/mol (eQuilibrator); Rhea 39499, 39500, 39501, 39502
NADPH + H+ + (2E,13Z,16Z,19Z,22Z,25Z)-octacosahexaenoyl-CoA => NADP + (13Z,16Z,19Z,22Z,25Z)-octacosapentaenoyl-CoA
  39503, rxn50996; dG'0 -15.5 +/- 0.4 kcal/mol (eQuilibrator); Rhea 39503, 39504, 39505, 39506
NADPH + H+ + 3-oxo-(15Z,18Z,21Z,24Z,27Z)-triacontapentaenoyl-CoA <=> NADP + (3R)-hydroxy-(15Z,18Z,21Z,24Z,27Z)-triacontapentaenoyl-CoA
  39507, rxn50997; dG'0 -6.4 +/- 0.3 kcal/mol (eQuilibrator); Rhea 39507, 39508, 39509, 39510
(3R)-hydroxy-(15Z,18Z,21Z,24Z,27Z)-triacontapentaenoyl-CoA <=> H2O + (2E,15Z,18Z,21Z,24Z,27Z)-triacontahexaenoyl-CoA
  39511, rxn50998; dG'0 0.6 +/- 0.4 kcal/mol (eQuilibrator); Rhea 39511, 39512, 39513, 39514
NADPH + H+ + (2E,15Z,18Z,21Z,24Z,27Z)-triacontahexaenoyl-CoA => NADP + (15Z,18Z,21Z,24Z,27Z)-triacontapentaenoyl-CoA
  39515, rxn50999; dG'0 -15.5 +/- 0.4 kcal/mol (eQuilibrator); Rhea 39515, 39516, 39517, 39518
NADPH + H+ + 3-oxo-(17Z,20Z,23Z,26Z,29Z)-dotriacontapentaenoyl-CoA <=> NADP + (3R)-hydroxy-(17Z,20Z,23Z,26Z,29Z)-dotriacontapentaenoyl-CoA
  39519, rxn51000; dG'0 -6.4 +/- 0.3 kcal/mol (eQuilibrator); Rhea 39519, 39520, 39521, 39522
(3R)-hydroxy-(17Z,20Z,23Z,26Z,29Z)-dotriacontapentaenoyl-CoA <=> H2O + (2E,17Z,20Z,23Z,26Z,29Z)-dotriacontahexaenoyl-CoA
  39523, rxn51001; dG'0 0.6 +/- 0.4 kcal/mol (eQuilibrator); Rhea 39523, 39524, 39525, 39526
NADPH + H+ + (2E,17Z,20Z,23Z,26Z,29Z)-dotriacontahexaenoyl-CoA => NADP + (17Z,20Z,23Z,26Z,29Z)-dotriacontapentaenoyl-CoA
  39527, rxn51002; dG'0 -15.5 +/- 0.4 kcal/mol (eQuilibrator); Rhea 39527, 39528, 39529, 39530
NADPH + H+ + 3-oxo-(19Z,22Z,25Z,28Z,31Z)-tetratriacontapentaenoyl-CoA <=> NADP + (3R)-hydroxy-(19Z,22Z,25Z,28Z,31Z)-tetratriacontapentaenoyl-CoA
  39531, rxn51003; dG'0 -6.4 +/- 0.3 kcal/mol (eQuilibrator); Rhea 39531, 39532, 39533, 39534
(3R)-hydroxy-(19Z,22Z,25Z,28Z,31Z)-tetratriacontapentaenoyl-CoA <=> H2O + (2E,19Z,22Z,25Z,28Z,31Z)-tetratriacontahexaenoyl-CoA
  39535, rxn51004; dG'0 0.6 +/- 0.4 kcal/mol (eQuilibrator); Rhea 39535, 39536, 39537, 39538
NADPH + H+ + (2E,19Z,22Z,25Z,28Z,31Z)-tetratriacontahexaenoyl-CoA => NADP + (19Z,22Z,25Z,28Z,31Z)-tetratriacontapentaenoyl-CoA
  39539, rxn51005; dG'0 -15.5 +/- 0.4 kcal/mol (eQuilibrator); Rhea 39539, 39540, 39541, 39542
NADPH + H+ + 3-oxo-(21Z,24Z,27Z,30Z,33Z)-hexatriacontapentaenoyl-CoA <=> NADP + (3R)-hydroxy-(21Z,24Z,27Z,30Z,33Z)-hexatriacontapentaenoyl-CoA
  39543, rxn51006; dG'0 -6.4 +/- 0.3 kcal/mol (eQuilibrator); Rhea 39543, 39544, 39545, 39546
(3R)-hydroxy-(21Z,24Z,27Z,30Z,33Z)-hexatriacontapentaenoyl-CoA <=> H2O + (2E,21Z,24Z,27Z,30Z,33Z)-hexatriacontahexaenoyl-CoA
  39547, rxn51007; dG'0 0.6 +/- 0.4 kcal/mol (eQuilibrator); Rhea 39547, 39548, 39549, 39550
NADPH + H+ + (2E,21Z,24Z,27Z,30Z,33Z)-hexatriacontahexaenoyl-CoA => NADP + (21Z,24Z,27Z,30Z,33Z)-hexatriacontapentaenoyl-CoA
  39551, rxn51008; dG'0 -15.5 +/- 0.4 kcal/mol (eQuilibrator); Rhea 39551, 39552, 39553, 39554
NADPH + H+ + 3-oxo-(23Z,26Z,29Z,32Z,35Z)-octatriacontapentaenoyl-CoA <=> NADP + (3R)-hydroxy-(23Z,26Z,29Z,32Z,35Z)-octatriacontapentaenoyl-CoA
  39555, rxn51009; dG'0 -6.4 +/- 0.3 kcal/mol (eQuilibrator); Rhea 39555, 39556, 39557, 39558
(3R)-hydroxy-(23Z,26Z,29Z,32Z,35Z)-octatriacontapentaenoyl-CoA <=> H2O + (2E,23Z,26Z,29Z,32Z,35Z)-octatriacontahexaenoyl-CoA
  39559, rxn51010; dG'0 0.6 +/- 0.4 kcal/mol (eQuilibrator); Rhea 39559, 39560, 39561, 39562
NADPH + H+ + (2E,23Z,26Z,29Z,32Z,35Z)-octatriacontahexaenoyl-CoA => NADP + (23Z,26Z,29Z,32Z,35Z)-octatriacontapentaenoyl-CoA
  39563, rxn51011; dG'0 -15.5 +/- 0.4 kcal/mol (eQuilibrator); Rhea 39563, 39564, 39565, 39566
O2 + 2 H+ + (11Z,14Z)-Icosadienoyl-CoA + 2 Fe(II)-[cytochrome b5] <=> 2 H2O + 8,11,14-Icosatrienoyl-CoA + 2 Fe(III)-[cytochrome b5]
  39567, rxn51012; Rhea 39567, 39568, 39569, 39570; not balanced as written (CPDFORMERROR)
O2 + 2 H+ + (11Z,14Z,17Z)-Icosatrienoyl-CoA + 2 Fe(II)-[cytochrome b5] <=> 2 H2O + (8Z,11Z,14Z,17Z)-Icosatetraenoyl-CoA + 2 Fe(III)-[cytochrome b5]
  39571, rxn51013; Rhea 39571, 39572, 39573, 39574; not balanced as written (CPDFORMERROR)
NADPH + H+ + 3-oxo-(8Z,11Z,14Z,17Z,20Z,23Z)-hexacosahexaenoyl-CoA <=> NADP + (3R)-hydroxy-(8Z,11Z,14Z,17Z,20Z,23Z)-hexacosahexaenoyl-CoA
  39575, rxn51014; dG'0 -6.3 +/- 0.3 kcal/mol (eQuilibrator); Rhea 39575, 39576, 39577, 39578
(3R)-hydroxy-(8Z,11Z,14Z,17Z,20Z,23Z)-hexacosahexaenoyl-CoA <=> H2O + (2E,8Z,11Z,14Z,17Z,20Z,23Z)-hexacosaheptaenoyl-CoA
  39579, rxn51015; dG'0 0.6 +/- 0.4 kcal/mol (eQuilibrator); Rhea 39579, 39580, 39581, 39582
NADPH + H+ + (2E,8Z,11Z,14Z,17Z,20Z,23Z)-hexacosaheptaenoyl-CoA => NADP + (8Z,11Z,14Z,17Z,20Z,23Z)-hexacosahexaenoyl-CoA
  39583, rxn51016; dG'0 -15.5 +/- 0.4 kcal/mol (eQuilibrator); Rhea 39583, 39584, 39585, 39586
NADPH + H+ + 3-oxo-(10Z,13Z,16Z,19Z,22Z,25Z)-octacosahexaenoyl-CoA <=> NADP + (3R)-hydroxy-(10Z,13Z,16Z,19Z,22Z,25Z)-octacosahexaenoyl-CoA
  39587, rxn51017; dG'0 -6.4 +/- 0.3 kcal/mol (eQuilibrator); Rhea 39587, 39588, 39589, 39590
(3R)-hydroxy-(10Z,13Z,16Z,19Z,22Z,25Z)-octacosahexaenoyl-CoA <=> H2O + (2E,10Z,13Z,16Z,19Z,22Z,25Z)-octacosaheptaenoyl-CoA
  39591, rxn51018; dG'0 0.6 +/- 0.4 kcal/mol (eQuilibrator); Rhea 39591, 39592, 39593, 39594
NADPH + H+ + (2E,10Z,13Z,16Z,19Z,22Z,25Z)-octacosaheptaenoyl-CoA => NADP + (10Z,13Z,16Z,19Z,22Z,25Z)-octacosahexaenoyl-CoA
  39595, rxn51019; dG'0 -15.5 +/- 0.4 kcal/mol (eQuilibrator); Rhea 39595, 39596, 39597, 39598
NADPH + H+ + 3-oxo-(12Z,15Z,18Z,21Z,24Z,27Z)-triacontahexaenoyl-CoA <=> NADP + (3R)-hydroxy-(12Z,15Z,18Z,21Z,24Z,27Z)-triacontahexaenoyl-CoA
  39599, rxn51020; dG'0 -6.4 +/- 0.3 kcal/mol (eQuilibrator); Rhea 39599, 39600, 39601, 39602
(3R)-hydroxy-(12Z,15Z,18Z,21Z,24Z,27Z)-triacontahexaenoyl-CoA <=> H2O + (2E,12Z,15Z,18Z,21Z,24Z,27Z)-triacontaheptaenoyl-CoA
  39603, rxn51021; dG'0 0.6 +/- 0.4 kcal/mol (eQuilibrator); Rhea 39603, 39604, 39605, 39606
NADPH + H+ + (2E,12Z,15Z,18Z,21Z,24Z,27Z)-triacontaheptaenoyl-CoA => NADP + (12Z,15Z,18Z,21Z,24Z,27Z)-triacontahexaenoyl-CoA
  39607, rxn51022; dG'0 -15.5 +/- 0.4 kcal/mol (eQuilibrator); Rhea 39607, 39608, 39609, 39610
NADPH + H+ + 3-oxo-(14Z,17Z,20Z,23Z,26Z,29Z)-dotriacontahexaenoyl-CoA <=> NADP + (3R)-hydroxy-(14Z,17Z,20Z,23Z,26Z,29Z)-dotriacontahexaenoyl-CoA
  39611, rxn51023; dG'0 -6.4 +/- 0.3 kcal/mol (eQuilibrator); Rhea 39611, 39612, 39613, 39614
(3R)-hydroxy-(14Z,17Z,20Z,23Z,26Z,29Z)-dotriacontahexaenoyl-CoA <=> H2O + (2E,14Z,17Z,20Z,23Z,26Z,29Z)-dotriacontaheptaenoyl-CoA
  39615, rxn51024; dG'0 0.6 +/- 0.4 kcal/mol (eQuilibrator); Rhea 39615, 39616, 39617, 39618
NADPH + H+ + (2E,14Z,17Z,20Z,23Z,26Z,29Z)-dotriacontaheptaenoyl-CoA => NADP + (14Z,17Z,20Z,23Z,26Z,29Z)-dotriacontahexaenoyl-CoA
  39619, rxn51025; dG'0 -15.5 +/- 0.4 kcal/mol (eQuilibrator); Rhea 39619, 39620, 39621, 39622
NADPH + H+ + 3-oxo-(16Z,19Z,22Z,25Z,28Z,31Z)-tetratriacontahexaenoyl-CoA <=> NADP + (3R)-hydroxy-(16Z,19Z,22Z,25Z,28Z,31Z)-tetratriacontahexaenoyl-CoA
  39623, rxn51026; dG'0 -6.4 +/- 0.3 kcal/mol (eQuilibrator); Rhea 39623, 39624, 39625, 39626
(3R)-hydroxy-(16Z,19Z,22Z,25Z,28Z,31Z)-tetratriacontahexaenoyl-CoA <=> H2O + (2E,16Z,19Z,22Z,25Z,28Z,31Z)-tetratriacontaheptaenoyl-CoA
  39627, rxn51027; dG'0 0.6 +/- 0.4 kcal/mol (eQuilibrator); Rhea 39627, 39628, 39629, 39630
NADPH + H+ + (2E,16Z,19Z,22Z,25Z,28Z,31Z)-tetratriacontaheptaenoyl-CoA => NADP + (16Z,19Z,22Z,25Z,28Z,31Z)-tetratriacontahexaenoyl-CoA
  39631, rxn51028; dG'0 -15.5 +/- 0.4 kcal/mol (eQuilibrator); Rhea 39631, 39632, 39633, 39634
NADPH + H+ + 3-oxo-(18Z,21Z,24Z,27Z,30Z,33Z)-hexatriacontahexaenoyl-CoA <=> NADP + (3R)-hydroxy-(18Z,21Z,24Z,27Z,30Z,33Z)-hexatriacontahexaenoyl-CoA
  39635, rxn51029; dG'0 -6.4 +/- 0.3 kcal/mol (eQuilibrator); Rhea 39635, 39636, 39637, 39638
(3R)-hydroxy-(18Z,21Z,24Z,27Z,30Z,33Z)-hexatriacontahexaenoyl-CoA <=> H2O + (2E,18Z,21Z,24Z,27Z,30Z,33Z)-hexatriacontaheptaenoyl-CoA
  39639, rxn51030; dG'0 0.6 +/- 0.4 kcal/mol (eQuilibrator); Rhea 39639, 39640, 39641, 39642
NADPH + H+ + (2E,18Z,21Z,24Z,27Z,30Z,33Z)-hexatriacontaheptaenoyl-CoA => NADP + (18Z,21Z,24Z,27Z,30Z,33Z)-hexatriacontahexaenoyl-CoA
  39643, rxn51031; dG'0 -15.5 +/- 0.4 kcal/mol (eQuilibrator); Rhea 39643, 39644, 39645, 39646
S-Adenosyl-L-methionine + H+ + dTDP-4-amino-4,6-dideoxy-D-glucose + Donor-H2 <=> NH3 + L-Methionine + 5'-Deoxyadenosine + dTDP-3-oxo-4,6-dideoxy-alpha-D-glucose + Sulfur-Acceptors
  39647, rxn51032; Rhea 39647, 39648, 39649, 39650; not balanced as written (CI:-2)